Enzyme N6-(lipoyl)lysine (cpd19171) in ModelSEED biochemistry

formula C8H14NORS2, charge 0; SMILES *NC(=O)CCCCC1CCSS1

Synonyms: Lipoamide-E

KEGG C15972; BiGG lpam

Formed in:
- NAD + Enzyme N6-(dihydrolipoyl)lysine <=> NADH + H+ + Enzyme N6-(lipoyl)lysine (rxn15694, EC 1.8.1.4)
Consumed in:
- 3-Carboxy-1-hydroxypropyl-ThPP + Enzyme N6-(lipoyl)lysine <=> TPP + [Dihydrolipoyllysine-residue succinyltransferase] S-succinyldihydrolipoyllysine (rxn31243, EC 1.2.4.2)
- Pyruvate + H+ + Enzyme N6-(lipoyl)lysine <=> CO2 + [Dihydrolipoyllysine-residue acetyltransferase] S-acetyldihydrolipoyllysine (rxn39306)
- 2-Oxoglutarate + H+ + Enzyme N6-(lipoyl)lysine <=> CO2 + [Dihydrolipoyllysine-residue succinyltransferase] S-succinyldihydrolipoyllysine (rxn39307)
- H+ + 3-Methyl-2-oxobutanoate + Enzyme N6-(lipoyl)lysine <=> CO2 + [Dihydrolipoyllysine-residue (2-methylpropanoyl)transferase] S-(2-methylpropanoyl)dihydrolipoyllysine (rxn39308)
- H+ + 4MOP + Enzyme N6-(lipoyl)lysine <=> CO2 + S-(3-Methylbutanoyl)-dihydrolipoamide-E (rxn39309)
- H+ + 2-Oxoadipate + Enzyme N6-(lipoyl)lysine <=> CO2 + S-Glutaryldihydrolipoamide-E (rxn39315)
- 2-Hydroxyethyl-ThPP + Enzyme N6-(lipoyl)lysine <=> TPP + [Dihydrolipoyllysine-residue acetyltransferase] S-acetyldihydrolipoyllysine (rxn39387)
- H+ + 3MOP + Enzyme N6-(lipoyl)lysine <=> CO2 + S-(2-Methylbutanoyl)-dihydrolipoamide-E (rxn39453)
- 2-Methyl-1-hydroxypropyl-TPP + Enzyme N6-(lipoyl)lysine <=> TPP + [Dihydrolipoyllysine-residue (2-methylpropanoyl)transferase] S-(2-methylpropanoyl)dihydrolipoyllysine (rxn39826)
- 3-Methyl-1-hydroxybutyl-TPP + Enzyme N6-(lipoyl)lysine <=> TPP + S-(3-Methylbutanoyl)-dihydrolipoamide-E (rxn39827)
- 2-Methyl-1-hydroxybutyl-TPP + Enzyme N6-(lipoyl)lysine <=> TPP + S-(2-Methylbutanoyl)-dihydrolipoamide-E (rxn39828)